RHEA:29855: L-alanyl-gamma-D-glutamyl-meso-2,6-diaminopimeloyl-D-alanine + H2O = L-alanyl-gamma-D-glutamyl-meso-2,6-diaminopimelate + D-alanine

Left side:
- L-alanyl-gamma-D-glutamyl-meso-2,6-diaminopimeloyl-D-alanine [L-Ala-γ-D-Glu-meso-Dap-D-Ala(1−)]: CHEBI:61983; formula C18H30N5O9, charge -1; SMILES C[C@H]([NH3+])C(=O)N[C@H](CCC(=O)N[C@H](CCC[C@H]([NH3+])C(=O)[O-])C(=O)N[C@H](C)C(=O)[O-])C(=O)[O-]
- H2O [water]: CHEBI:15377; formula H2O, charge 0; SMILES O
Right side:
- L-alanyl-gamma-D-glutamyl-meso-2,6-diaminopimelate [L-alanyl-γ-D-glutamyl-meso-diaminopimelate(1−)]: CHEBI:61401; formula C15H25N4O8, charge -1; SMILES C[C@H]([NH3+])C(=O)N[C@H](CCC(=O)N[C@H](CCC[C@H]([NH3+])C(=O)[O-])C(=O)[O-])C(=O)[O-]
- D-alanine [D-alanine zwitterion]: CHEBI:57416; formula C3H7NO2, charge 0; SMILES C[C@@H]([NH3+])C(=O)[O-]
Reaction SMILES (left to right): C[C@H]([NH3+])C(=O)N[C@H](CCC(=O)N[C@H](CCC[C@H]([NH3+])C(=O)[O-])C(=O)N[C@H](C)C(=O)[O-])C(=O)[O-].[H]O[H]>>C[C@H]([NH3+])C(=O)N[C@H](CCC(=O)N[C@H](CCC[C@H]([NH3+])C(=O)[O-])C(=O)[O-])C(=O)[O-].C[C@@H]([NH3+])C(=O)[O-]
Status: approved, chemically balanced.
Cross-references: EcoCyc RXN0-5227; MetaCyc RXN0-5227

Literature: PMID:18535144
